L-Serine (cpd00054) in ModelSEED biochemistry

formula C3H7NO3, charge 0, mass 105.0; SMILES [NH3+][C@@H](CO)C(=O)[O-]; InChIKey MTCFGRXMJLQNBG-REOHCLBHSA-N

Synonyms: (2S)-2-ammonio-3-hydroxypropanoate; L-2-Amino-3-hydroxypropionic acid; L-3-Hydroxy-alanine; L-ser; L-serine zwitterion; Serine; ser; serine

KEGG C00065; MetaCyc SER; ChEBI 33384; BiGG ser__L

Formed in:
- H2O + phosphoserine => Phosphate + L-Serine (rxn00420, EC 3.1.3.3)
- H2O + Glycine + 5-10-Methylenetetrahydrofolate <=> L-Serine + Tetrahydrofolate (rxn00692, EC 2.1.2.1)
- H2O + Serine phosphoethanolamine => L-Serine + H+ + Phosphoethanolamine (rxn02026, EC 3.1.4.13)
- Cysteine => L-Serine (rxn02027)
- H2O + L-Mimosine <=> L-Serine + 3-Hydroxy-4H-pyrid-4-one (rxn03022, EC 3.5.1.61)
- H2O + D-Galactosyl-3-(N-acetyl-beta-D-galactosaminyl)-L-serine <=> L-Serine + D-Galactosyl-3-N-acetyl-beta-D-galactosamine (rxn03121, EC 3.2.1.97)
- CoA + CO2 + 3-Ketosphingosine <=> L-Serine + H+ + (2E)-Hexadecenoyl-CoA (rxn03457)
- L-Serine [outside] + H+ [outside] <=> L-Serine [inside] + H+ [inside] (rxn05307, EC 2.A.42.-.-)
- L-Cysteine + 'Activated' tRNA <=> L-Serine + tRNA containing a thionucleotide (rxn06532, EC 2.8.1.4)
- H2O => L-Serine (rxn07060, EC 3.2.1.110)
- H2O + 2,3-dihydroxybenzoylserine <=> L-Serine + 2,3-Dihydroxybenzoate (rxn08328)
- H2O + Glycerophosphoserine => L-Serine + H+ + Glycerol-3-phosphate (rxn08668, EC 3.1.4.46)
- L-Serine [outside] + Na+ [outside] <=> L-Serine [inside] + Na+ [inside] (rxn09247)
- L-Serine [inside] <=> L-Serine [outside] (rxn09248)
- NADH + H+ + L-Cysteine + 7-oxoheptanoic acid <=> NAD + L-Serine + 7-mercaptoheptanoic acid (rxn10424)
- H2O [inside] + ATP [inside] + L-Serine [outside] => ADP [inside] + Phosphate [inside] + L-Serine [inside] + H+ [inside] (rxn10883, EC 3.6.3.21)
- L-Cysteine => L-Serine (rxn15366)
- H2O + CPD-538 => L-Serine + H+ + Phosphoethanolamine (rxn17862, EC 3.1.4.13)
- L-Cysteine + Activated-tRNA <=> L-Serine + tRNA-Containing-Thionucleotide (rxn27391, EC 2.8.1.4)
- ATP [inside] + Chlorplastic Serine [outside] <=> ADP [inside] + L-Serine [inside] (rxn34111)
- H2O + L-Mimosine <=> L-Serine + 3,4-Dihydroxypyridine (rxn39457, EC 3.5.1.61)
- 2 L-Serine [outside] + 2 H+ [outside] <=> 2 L-Serine [inside] + 2 H+ [inside] (rxn42988)
- H2O + 3-(3,4-Dihydroxypyridin-1-yl)-L-alanine <=> L-Serine + 3,4-Dihydroxypyridine (rxn48829)
- H2O + 1-(9Z-octadecenoyl)-sn-glycero-3-phospho-L-serine => L-Serine + H+ + 1-Acyl-sn-glycerol 3-phosphate (rxn50907)
- H2O + a 1-acyl-sn-glycero-3-phospho-L-serine <=> L-Serine + H+ + 1-Acyl-sn-glycerol 3-phosphate (rxn50922)
- H2O + a 2-acyl-sn-glycero-3-phospho-L-serine <=> L-Serine + H+ + 2-Acyl-sn-glycerol 3-phosphate (rxn51430)
- H2O + N-(9Z-octadecenoyl)-L-serine <=> L-Serine + Oleate (rxn53131)
- H2O + Glycine + 5,10-methylenetetrahydrosulfopterin <=> L-Serine + tetrahydrosulfopterin (rxn54130)
- H2O + N-(5Z,8Z,11Z,14Z-eicosatetraenoyl)-L-serine <=> L-Serine + Arachidonate (rxn55607)
- H2O + H+ + an N-(fatty acyl)-L-serine <=> Carboxylic acid + L-Serine (rxn55608)
- H2O + L-threonyl-L-serine <=> L-Serine + L-Threonine (rxn56298)
- H2O + L-seryl-L-threonine <=> L-Serine + L-Threonine (rxn56300)
- L-Asparagine + Hydroxypyruvate <=> L-Serine + 2-Oxosuccinamate (rxn56518)
- H2O + lincomycin-S-cysteine conjugate <=> L-Serine + S-demethyllincomycin (rxn59962)
Consumed in:
- L-Serine => NH3 + Pyruvate (rxn00165, EC 4.2.1.13, 4.3.1.17)
- ATP + L-Serine + H+ <=> PPi + (L-Seryl)adenylate (rxn00418, EC 2.7.7.-)
- H2O + NAD + L-Serine <=> NADH + NH3 + H+ + Hydroxypyruvate (rxn00419, EC 1.4.1.7)
- PPi + L-Serine <=> Phosphate + H+ + phosphoserine (rxn00421, EC 2.7.1.80)
- Pyruvate + L-Serine <=> L-Alanine + Hydroxypyruvate (rxn00422, EC 2.6.1.51)
- Acetyl-CoA + L-Serine <=> CoA + O-Acetyl-L-serine (rxn00423, EC 2.3.1.30)
- Glyoxalate + L-Serine <=> Glycine + Hydroxypyruvate (rxn00424, EC 2.6.1.45)
- L-Serine <=> D-Serine (rxn00425, EC 5.1.1.10, 5.1.1.18)
- L-Serine <=> H2O + Dehydroalanine (rxn00426, EC 4.3.1.17)
- L-Serine + indol => H2O + L-Tryptophan (rxn00474, EC 4.2.1.122, 4.2.1.20)
- L-Serine + H+ + Palmitoyl-CoA <=> CoA + CO2 + 3-Dehydrosphinganine (rxn00948, EC 2.3.1.50)
- L-Serine + Homocysteine <=> H2O + Cystathionine (rxn00953, EC 4.2.1.22)
- ATP + L-Serine + 2,3-Dihydroxybenzoate <=> ADP + Phosphate + H+ + 2,3-Dihydroxy-N-benzoyl-L-serine (rxn01097, EC 6.3.2.14)
- ATP + L-Serine + 2,3-Dihydroxybenzoate <=> PPi + AMP + H+ + 2,3-Dihydroxy-N-benzoyl-L-serine (rxn01098, EC 6.3.2.14)
- L-Serine + Pyrazole <=> H2O + beta-Pyrazol-1-ylalanine (rxn01711, EC 4.2.1.50)
- L-Serine + CDPethanolamine <=> CMP + H+ + Serine phosphoethanolamine (rxn01865, EC 2.7.8.4)
- L-Serine + Indoleglycerol phosphate <=> H2O + L-Tryptophan + Glyceraldehyde3-phosphate (rxn01964, EC 4.2.1.20)
- L-Serine + Selenohomocysteine => H2O + Selenocystathionine (rxn03380, EC 4.2.1.22)
- NADP + L-Serine <=> NADPH + H+ + 2-Aminomalonate semialdehyde (rxn04137, EC 1.1.1.276)
- L-Serine + 0.01 CDP-diacylglycerol <=> CMP + H+ + 0.01 ps_BS (rxn05281)
- 0.4928 L-Glutamate + 0.7723 Glycine + 0.5051 L-Alanine + 0.6114 L-Lysine + 0.2801 L-Aspartate + 0.3653 L-Arginine + 0.4928 L-Glutamine + 0.4091 L-Serine + 0.2145 L-Methionine + 0.1028 L-Tryptophan + 0.3329 L-Phenylalanine + 0.2097 L-Tyrosine + 0.1073 L-Cysteine + 0.6555 L-Leucine + 0.1546 L-Histidine + 0.3041 L-Proline + 0.2801 L-Asparagine + 0.5807 L-Valine + 0.3526 L-Threonine + 0.5107 L-Isoleucine <=> Protein (rxn05296)
- L-Serine + H+ + H2S <=> H2O + L-Cysteine (rxn05909, EC 4.2.1.22)
- L-Serine + CDP-diacylglycerol <=> CMP + H+ + ps_BS (rxn06044, EC 2.7.8.8)
- ATP + L-Serine + tRNA(Ser) <=> PPi + AMP + 2 H+ + L-Seryl-tRNA(Ser) (rxn06446, EC 6.1.1.11)
- L-Serine + Phosphatidylethanolamine <=> Aminoethanol + ps_BS (rxn07254, EC 2.7.8.29)
- L-Serine + Lecithin <=> Choline + ps_BS (rxn07255)
- ATP + L-Serine + 2,3-Dihydroxybenzoate <=> 2,3-Dihydroxy-N-benzoyl-L-serine + Products of ATP breakdown (rxn07459, EC 6.3.2.14)
- L-Serine + CDP-1,2-didodecanoylglycerol <=> CMP + 2 H+ + phosphatidylserine didodecanoyl (rxn09205, EC 2.7.8.8)
- L-Serine + CDP-1,2-ditetradecanoylglycerol <=> CMP + 2 H+ + phosphatidylserine ditetradecanoyl (rxn09206, EC 2.7.8.8)
- L-Serine + CDP-1,2-ditetradec-7-enoylglycerol <=> CMP + 2 H+ + phosphatidylserine ditetradec-7-enoyl (rxn09207, EC 2.7.8.8)
- L-Serine + CDP-1,2-dihexadecanoylglycerol <=> CMP + 2 H+ + phosphatidylserine dihexadecanoyl (rxn09208, EC 2.7.8.8)
- L-Serine + CDP-1,2-dihexadec-9-enoylglycerol <=> CMP + 2 H+ + phosphatidylserine dihexadec-9-enoyl (rxn09209, EC 2.7.8.8)
- L-Serine + CDP-1,2-dioctadecanoylglycerol <=> CMP + 2 H+ + phosphatidylserine dioctadecanoyl (rxn09210, EC 2.7.8.8)
- L-Serine + CDP-1,2-dioctadec-11-enoylglycerol <=> CMP + 2 H+ + phosphatidylserine dioctadec-11-enoyl (rxn09211, EC 2.7.8.8)
- ATP + L-Serine + 2 H+ <=> PPi + L-seryl-AMP (rxn09245)
- ATP + L-Serine + tRNA(SeCys) <=> PPi + AMP + L-Seryl-tRNA(Sec) (rxn09249, EC 6.1.1.11)
- ATP + L-Serine + L-Valine <=> ADP + Phosphate + H+ + Ser-Val (rxn09900)
- ATP + L-Serine + L-Leucine <=> ADP + Phosphate + H+ + Ser-Leu (rxn09902)
- ATP + L-Serine + L-Isoleucine <=> ADP + Phosphate + H+ + Ser-Ile (rxn09906)
- ATP + L-Serine + L-Methionine <=> ADP + Phosphate + H+ + Ser-Met (rxn09910)
- ATP + L-Serine + L-Phenylalanine <=> ADP + Phosphate + H+ + Ser-Phe (rxn09915)
- ATP + Glycine + L-Serine <=> ADP + Phosphate + H+ + L-Serylglycine (rxn09919)
- ATP + L-Serine + L-Tyrosine <=> ADP + Phosphate + H+ + Ser-Tyr (rxn09921)
- ATP + L-Serine + L-Tryptophan <=> ADP + Phosphate + H+ + Ser-Trp (rxn09924)
- ATP + L-Glutamine + L-Serine <=> ADP + Phosphate + H+ + Ser-Gln (rxn09927)
- ATP + L-Serine + L-Histidine <=> ADP + Phosphate + H+ + Ser-His (rxn09932)
- ATP + L-Alanine + L-Serine <=> ADP + Phosphate + H+ + Ser-Ala (rxn09935)
- ATP + L-Alanine + L-Serine <=> ADP + Phosphate + H+ + Ala-Ser (rxn09936)
- ATP + 2 L-Serine <=> ADP + Phosphate + H+ + Ser-Ser (rxn09937)
- L-Serine + CDP-diacylglycerol <=> CMP + H+ + phosphatidylserine (Ecoli) (rxn10111, EC 2.7.8.8)
- L-Serine + CDP-1,2-diisoheptadecanoylglycerol <=> CMP + 2 H+ + Diisoheptadecanoylphosphatidylserine (rxn10226, EC 2.7.8.8)
- L-Serine + CDP-1,2-dianteisoheptadecanoylglycerol <=> CMP + 2 H+ + Dianteisoheptadecanoylphosphatidylserine (rxn10227, EC 2.7.8.8)
- L-Serine + CDP-1,2-diisotetradecanoylglycerol <=> CMP + 2 H+ + Diisotetradecanoylphosphatidylserine (rxn10228, EC 2.7.8.8)
- L-Serine + CDP-1,2-diisopentadecanoylglycerol <=> CMP + 2 H+ + Diisopentadecanoylphosphatidylserine (rxn10229, EC 2.7.8.8)
- L-Serine + CDP-1,2-dianteisopentadecanoylglycerol <=> CMP + 2 H+ + Dianteisopentadecanoylphosphatidylserine (rxn10230, EC 2.7.8.8)
- L-Serine + CDP-1,2-diisohexadecanoylglycerol <=> CMP + 2 H+ + Diisohexadecanoylphosphatidylserine (rxn10231, EC 2.7.8.8)
- L-Serine + CDP-2,3-digeranylgeranyl-sn-glycerol <=> CMP + H+ + 2,3-di-O-geranylgeranyl-sn-glyceroserine (rxn10458)
- L-Serine + CDP-2-O-(3'-hydroxy)geranyl-3-O-geranyl-sn-glycerol <=> CMP + H+ + 2-O-(3'-hydroxy)geranyl-3-O-geranyl-sn-glyceroserine (rxn10459)
- ATP + 2 NADP + 3.5 O2 + 2 L-Lysine + L-Serine + SALC + (R)-3-Hydroxybutanoate + Octanoyl-CoA <=> 5 H2O + 2 NADPH + ADP + Phosphate + CoA + CO2 + 2 H+ + carboxymycobactin T (R=8 carbon, final carbon is carboxyl group) (rxn10710)
- ATP + 2 O2 + 2 L-Lysine + L-Serine + SALC + (R)-3-Hydroxybutanoate + Octadecenoyl-CoA <=> 5 H2O + ADP + Phosphate + CoA + CO2 + 2 H+ + mycobactin T (rxn10730)
- L-Serine + 0.02 CDPdiacylglycerol (Saureus) <=> CMP + H+ + 0.02 phosphatidylserine (Saureus) (rxn10880)
- L-Serine + CDP-DiacylglycerolHpspecific <=> CMP + H+ + PhosphatidylserineHpspecific (rxn11002, EC 2.7.8.8)
- 430.6 ATP + 3.6 L-Glutamate + 9.2 Glycine + 8.6 L-Alanine + 7.2 L-Lysine + 3.1 L-Aspartate + 4.1 L-Arginine + 6.4 L-Glutamine + 5.1 L-Serine + 2.5 L-Methionine + 1.7 L-Tryptophan + 3.8 L-Phenylalanine + 2.7 L-Tyrosine + 3.4 L-Cysteine + 8.7 L-Leucine + 1.5 L-Histidine + 3.5 L-Proline + 5.9 L-Asparagine + 7.2 L-Valine + 5.6 L-Threonine + 6.1 L-Isoleucine <=> 430.6 ADP + 430.6 Phosphate + 100 PROT (rxn11295)
- ATP + L-Serine + tRNA(Sec) <=> PPi + AMP + L-Seryl-tRNA(Sec) (rxn11747, EC 6.1.1.11)
- NADH + L-Serine + H+ + Tetrahydropteroyltri-L-glutamate <=> H2O + NAD + Glycine + 5-Methyltetrahydropteroyltri-L-glutamate (rxn12215)
- ATP + 2 NADP + 3 O2 + 2 L-Lysine + L-Serine + SALC + (R)-3-Hydroxybutanoate + Octanoyl-CoA <=> 5 H2O + 2 NADPH + ADP + Phosphate + CoA + CO2 + 4 H+ + carboxymycobactin-T--R8-carbon--final-carbon-is-carboxyl-group (rxn13487)
- L-Serine + 0.02 CDP-diacylglycerol <=> CMP + H+ + 0.02 ps_BS (rxn13816)
- L-Serine + Homocysteine <=> H2O + L-Cystathionine (rxn15167, EC 4.2.1.22)
- L-Serine + H4MPT <=> H2O + Glycine + 5,10-Methylenetetrahydromethanopterin (rxn15964, EC 2.1.2.-, 2.1.2.1)
- Acetyl-CoA + L-Serine + H2S <=> CoA + Acetate + L-Cysteine (rxn19345)
- 6 ATP + 3 L-Serine + 3 2,3-Dihydroxybenzoate <=> 6 PPi + 6 AMP + 3 H+ + Enterobactin (rxn19672, EC 6.3.2.14)
- L-Serine + CDPDIACYLGLYCEROL <=> CMP + H+ + L-1-PHOSPHATIDYL-SERINE (rxn20569, EC 2.7.8.8)
- L-Serine + Lecithin <=> Choline + L-1-PHOSPHATIDYL-SERINE (rxn20991, EC 2.7.8.-)
- L-Glutamate + L-Lysine + L-Arginine + 2 L-Serine + L-Tyrosine + 2 L-Threonine + L-2,4-Diaminobutyrate + 2 N5-formyl-N5-hydroxy-L-ornithine <=> 12 H2O + ferribactin (rxn21417)
- ATP + L-Serine + Citrate <=> PPi + AMP + O-citryl-L-serine (rxn21985)
- L-Serine + L-1-PHOSPHATIDYL-ETHANOLAMINE <=> Aminoethanol + L-1-PHOSPHATIDYL-SERINE (rxn23676, EC 2.7.8.29)
- L-Serine + 1-Hexadecanoyl-2-(9Z-octadecenoyl)-sn-glycero-3-phosphoethanolamine <=> Aminoethanol + 1-Hexadecanoyl-2-(9Z-octadecenoyl)-sn-glycero-3-phosphoserine (rxn23677, EC 2.7.8.29)
- L-Serine + 1-16:0-2-18:2-phosphatidylethanolamine <=> Aminoethanol + 1-16:0-2-18:2-phosphatidylserine (rxn23678, EC 2.7.8.29)
- L-Serine + 1-16:0-2-18:3-phosphatidylethanolamine <=> Aminoethanol + 1-16:0-2-18:3-phosphatidylserine (rxn23679, EC 2.7.8.29)
- L-Serine + 1-(9Z-hexadecenoyl)-2-(9Z,12Z,15Z-octadecatrienoyl)-sn-glycero-3-phosphoethanolamine <=> Aminoethanol + 1-(9Z-hexadecenoyl)-2-(9Z,12Z,15Z-octadecatrienoyl)-sn-glycero-3-phosphoserine (rxn23680, EC 2.7.8.29)
- L-Serine + 1-18:0-2-18:1-phosphatidylethanolamine <=> Aminoethanol + 1-18:0-2-18:1-phosphatidylserine (rxn23681, EC 2.7.8.29)
- L-Serine + 1-18:0-2-18:2-phosphatidylethanolamine <=> Aminoethanol + 1-18:0-2-18:2-phosphatidylserine (rxn23682, EC 2.7.8.29)
- L-Serine + 1-18:0-2-18:3-phosphatidylethanolamine <=> Aminoethanol + 1-18:0-2-18:3-phosphatidylserine (rxn23683, EC 2.7.8.29)
- L-Serine + 1-(9Z-octadecenoyl)-2-(9Z,12Z-octadecadienoyl)-sn-glycero-3-phosphoethanolamine <=> Aminoethanol + 1-(9Z-octadecenoyl)-2-(9Z,12Z-octadecadienoyl)-sn-glycero-3-phosphoserine (rxn23684, EC 2.7.8.29)
- L-Serine + 1,2-(9Z,12Z,15Z-octadecatrienoyl)-sn-glycero-3-phosphoethanolamine <=> Aminoethanol + 1,2-(9Z,12Z,15Z-octadecatrienoyl)-sn-glycero-3-phosphoserine (rxn23685, EC 2.7.8.29)
- L-Serine + 1-20:0-2-18:2-phosphatidylethanolamine <=> Aminoethanol + 1-20:0-2-18:2-phosphatidylserine (rxn23686, EC 2.7.8.29)
- L-Serine + 1-(11Z-eicosenoyl)-2-(9Z,12Z-octadecadienoyl)-sn-glycero-3-phosphoethanolamine <=> Aminoethanol + 1-(11Z-eicosenoyl)-2-(9Z,12Z-octadecadienoyl)-sn-glycero-3-phosphoserine (rxn23687, EC 2.7.8.29)
- L-Serine + 1-20:0-2-18:3-phosphatidylethanolamine <=> Aminoethanol + 1-20:0-2-18:3-phosphatidylserine (rxn23688, EC 2.7.8.29)
- L-Serine + 1-(11Z-eicosenoyl)-2-(9Z,12Z,15Z-octadecatrienoyl)-sn-glycero-3-phosphoethanolamine <=> Aminoethanol + 1-(11Z-eicosenoyl)-2-(9Z,12Z,15Z-octadecadienoyl)-sn-glycero-3-phosphoserine (rxn23689, EC 2.7.8.29)
- L-Serine + 1-(11Z,14Z-eicosadienoyl)-2-(9Z,12Z-octadecadienoyl)-sn-glycero-3-phosphoethanolamine <=> Aminoethanol + 1-(11Z,14Z-eicosadienoyl)-2-(9Z,12Z-octadecatrienoyl)-sn-glycero-3-phosphoserine (rxn23690, EC 2.7.8.29)
- L-Serine + 1-(11Z,14Z-eicosadienoyl)-2-(9Z,12Z,15Z-octadecatrienoyl)-sn-glycero-3-phosphoethanolamine <=> Aminoethanol + 1-(11Z,14Z-eicosadienoyl)-2-(9Z,12Z,15Z-octadecadienoyl)-sn-glycero-3-phosphoserine (rxn23691, EC 2.7.8.29)
- L-Serine + 1-(11Z,14Z,17Z-eicosatrienoyl)-2-(9Z,12Z,15Z-octadecatrienoyl)-sn-glycero-3-phosphoethanolamine <=> Aminoethanol + 1-(11Z,14Z,17Z-eicosatrienoyl)-2-(9Z,12Z,15Z-octadecadienoyl)-sn-glycero-3-phosphoserine (rxn23692, EC 2.7.8.29)
- L-Serine + 1-22:0-2-18:3-phosphatidylethanolamine <=> Aminoethanol + 1-22:0-2-18:3-phosphatidylserine (rxn23694, EC 2.7.8.29)
- L-Serine + 1-24:0-2-18:2-phosphatidylethanolamine <=> Aminoethanol + 1-24:0-2-18:2-phosphatidylserine (rxn23695, EC 2.7.8.29)
- L-Serine + 1-24:0-2-18:3-phosphatidylethanolamine <=> Aminoethanol + 1-24:0-2-18:3-phosphatidylserine (rxn23696, EC 2.7.8.29)
- L-Serine + 1-(15Z-tetracosenoyl)-2-(9Z,12Z-octadecadienoyl)-sn-glycero-3-phosphoethanolamine <=> Aminoethanol + 1-(15Z-tetracosenoyl)-2-(9Z,12Z-octadecadienoyl)-sn-glycero-3-phosphoserine (rxn23697, EC 2.7.8.29)
- L-Serine + 1-(15Z-tetracosenoyl)-2-(9Z,12Z,15Z-octadecatrienoyl)-sn-glycero-3-phosphoethanolamine <=> Aminoethanol + 1-(15Z-tetracosenoyl)-2-(9Z,12Z,15Z-octadecadienoyl)-sn-glycero-3-phosphoserine (rxn23698, EC 2.7.8.29)
- L-Serine + H+ => CO2 + Aminoethanol (rxn24108, EC 4.1.1.-)
- L-Serine + H+ + 2-amino-4-carboxypyrimidine => H2O + CO2 + Lathyrine (rxn24217)
- 2-Oxoglutarate + L-Serine <=> L-Glutamate + Hydroxypyruvate (rxn25799)
- L-Serine + CDP-2,3-bis-O-(geranylgeranyl)-sn-glycerol <=> CMP + H+ + archaetidylserine (rxn25971, EC 2.7.8.38)
- ATP + L-Serine + H+ + SEC-tRNAs <=> PPi + AMP + L-seryl-SEC-tRNAs (rxn26009, EC 6.1.1.11)
- ATP + L-Serine + SER-tRNAs <=> PPi + AMP + 2 H+ + Charged-SER-tRNAs (rxn27105, EC 6.1.1.11)
- L-Serine + C'-(3-Indolyl)-glycerol 3-phosphate <=> H2O + L-Tryptophan + H+ + Glyceraldehyde3-phosphate (rxn30066, EC 4.2.1.20)
- L-Serine + cdpdag_BS <=> CMP + H+ + ps_BS (rxn30097)
- L-Serine + C'-(3-Indolyl)-glycerol 3-phosphate <=> H2O + L-Tryptophan + sn-glycero-3-Phospho-1-inositol (rxn30202)
- L-Serine + 0.02 CDP diacylglycerol (S. typhimurium) <=> CMP + H+ + 0.02 Phosphatidylserine (S. typhimurium) (rxn30521)
- 0.378 L-Glutamate + 0.74 Glycine + 0.624 L-Alanine + 0.38 L-Lysine + 0.417 L-Aspartate + 0.319 L-Arginine + 0.529 L-Serine + 0.372 L-Methionine + 0.272 L-Tryptophan + 0.336 L-Phenylalanine + 0.307 L-Tyrosine + 0.423 L-Leucine + 0.358 L-Histidine + 0.483 L-Proline + 0.474 L-Valine + 0.467 L-Threonine + 0.423 L-Isoleucine + 0.231 L-Cystine <=> Amino acid (rxn31586)
- 1.527 L-Glutamate + 0.044 Glycine + 1.153 L-Alanine + 5.7e-05 L-Lysine + 0.414 L-Aspartate + 0.096 L-Arginine + 0.612 L-Serine + 0.123 L-Methionine + 0.004 L-Tryptophan + 0.313 L-Phenylalanine + 0.244 L-Tyrosine + 1.509 L-Leucine + 0.091 L-Histidine + 0.762 L-Proline + 0.249 L-Valine + 0.175 L-Threonine + 0.464 L-Isoleucine + 0.031 L-Cystine <=> Protein (rxn31601)
- ATP + L-Serine + tRNA(Sec) <=> 2 ADP + PPi + AMP + L-Seryl-tRNA(Sec) (rxn31730, EC 6.1.1.11)
- L-Serine + Selenohomocysteine <=> H2O + Selenocystathionine (rxn32860, EC 4.2.1.22)
- H2O + CTP + L-Serine + Glycerol-3-phosphate + 2 C <=> 2 CoA + CO2 + PPi + CMP + Phosphatidylethanolamine (rxn33930, EC 2.3.1.15, 2.3.1.51)
- ATP [inside] + L-Serine [inside] <=> ADP [inside] + Chlorplastic Serine [outside] (rxn34110)
- L-Serine <=> L-Serine_biomass (rxn34278)
- L-Serine + CDP-1,2-dioctadecanoylglycerol <=> CMP + H+ + phosphatidylserine (dioctadecanoyl, n-C18:0) (rxn37004, EC 2.7.8.8)
- L-Serine + CDP-1,2-dipalmitoylglycerol <=> CMP + H+ + 1,2-dipalmitoyl-phosphatidylserine (rxn37005, EC 2.7.8.8)
- L-Serine + phosphatidylethanolamine (dioctadecanoyl, n-C18:0) <=> Aminoethanol + phosphatidylserine (dioctadecanoyl, n-C18:0) (rxn37192, EC 2.7.8.29)
- L-Serine + 1,2-dipalmitoyl-phosphatidyl-ethanolamine <=> Aminoethanol + 1,2-dipalmitoyl-phosphatidylserine (rxn37193, EC 2.7.8.29)
- L-Serine + 1-(9Z,12Z-octadecadienoyl)-2-(9Z,12Z,15Z-octadecatrienoyl)-sn-glycero-3-phosphoethanolamine <=> Aminoethanol + 1-(9Z,12Z-octadecadienoyl)-2-(9Z,12Z,15Z-octadecatrienoyl)-sn-glycero-3-phosphoserine (rxn37852)
- L-Serine + 1-22:0-2-18:2-phosphatidylethanolamine <=> Aminoethanol + 1-22:0-2-18:2-phosphatidylserine (rxn37853)
- L-Serine + 2-Oxobutyrate => H2O + H+ + N-Acetyl-L-glutamate (rxn38863, EC 3.5.1.14)
- L-Serine + 0.01 cdpdag_BS <=> CMP + H+ + 0.01 ps_BS (rxn39089)
- L-Serine + CDP-2,3-bis-(O-phytanyl)-sn-glycerol <=> CMP + H+ + 2,3-Bis-(O-phytanyl)-sn-glycero-1-phospho-L-serine (rxn40238)
- L-Serine + 4-O-dimethylallyl-L-tyrosine <=> 2 H2O + phomamide (rxn40678)
- 2 ATP + L-Serine + L-Phenylalanine => 2 ADP + 2 Phosphate + 2 H+ + 3-benzyl-6-(hydroxymethyl)-DKP (rxn41159)
- L-Serine + CDP-2,3-bis-O-(phytanyl)-sn-glycerol <=> CMP + H+ + 2,3-O-phytanyl-sn-glycero-1-phosphoserine (rxn41413, EC 2.7.8.38)
- 11 ATP + L-Glutamate + L-Lysine + L-Arginine + 2 L-Serine + L-Tyrosine + 2 L-Threonine + L-2,4-Diaminobutyrate + 2 N5-formyl-N5-hydroxy-L-ornithine => H2O + 11 PPi + 11 AMP + 11 H+ + ferribactin (rxn42091)
- ATP + L-Serine + SER-tRNAs <=> PPi + AMP (rxn43380, EC 6.1.1.11)
- ATP + L-Serine <=> ADP + H+ + phosphoserine (rxn43399, EC 2.7.1.bm)
- ATP + L-Serine + ALA-tRNAs <=> PPi + AMP + 2 H+ + L-seryl-SEC-tRNAs (rxn44449)
- 2 ATP + L-Alanine + L-Serine + QXC-ACP <=> 2 PPi + 2 AMP + 2 H+ + QXC-D-Ser-L-Ala-NRPS (rxn44804)
- ATP + L-Serine + ACP <=> PPi + AMP + Seryl-EntF (rxn45355, EC 6.2.1.ae)
- 3 ATP + Glycine + 2 L-Serine + Fe+3 + 3 methylglutaconyl hydroxy ornithine <=> 3 H2O + 3 PPi + 3 AMP + 4 H+ + ferrichrome A (rxn45492)
- L-Serine + PigH-3-oxo-3-1H-pyrrol-2-yl-propanoate <=> H2O + CO2 + ACP + 4-hydroxy-2,2'-bipyrrole-5-methanol (rxn45655)
- 8 NADPH + O2 + L-Alanine + L-Serine + 12 H+ + Malonyl-CoA + L-Asparagine + Albizziin + Fatty-Acids + Polyketide-ACP-Proteins + Hydroxymalonyl-ACP + Aminomalonyl-PCP <=> 9 H2O + 8 NADP + CoA + 2 CO2 + 2 ACP + proto-zwittermicin A-L-alaninyl-[PKS] (rxn45823)
- NAD + L-Serine <=> NADH + H+ + 2-Aminomalonate semialdehyde (rxn46591)
- NADP + L-Serine <=> NADPH + CO2 + Aminoacetaldehyde (rxn47208, EC 1.1.1.276)
- ADP + L-Serine <=> AMP + H+ + phosphoserine (rxn47660, EC 2.7.1.bn)
- ATP + L-Serine + mycosporine glycine => PPi + AMP + 2 H+ + shinorine (rxn48262)
- H2O + 5 ATP + L-Arginine + L-Serine + 3 L-4-Hydroxyphenylglycine => 5 PPi + 5 AMP + 6 H+ + L-4-hydroxyphenylglycine-L-arginyl-D-4-hydroxyphenylglycine-L-seryl-L 4-hydroxyphenylglycine (rxn48266)
- ATP + L-Serine + ACP <=> PPi + AMP + Seryl-Seryl-Carrier-Proteins (rxn48285)
- L-Serine + THF-GLU-N <=> H2O + Glycine (rxn48466, EC 2.1.2.1)
- ATP + L-Serine + CPD-17994 <=> PPi + AMP + H+ + ACP + N-desmethylequisetin (rxn48473)
- NAD + L-Serine <=> NADH + CO2 + Aminoacetaldehyde (rxn48484, EC 1.1.1.387)
- L-Serine + a CDP-1,2-diacyl-sn-glycerol <=> CMP + H+ + L-1-PHOSPHATIDYL-SERINE (rxn49107)
- L-Serine + a 1,2-diacyl-sn-glycero-3-phosphoethanolamine <=> Aminoethanol + L-1-PHOSPHATIDYL-SERINE (rxn49799)
- L-Serine + H+ + strcoa <=> CoA + CO2 + 2-amino-1-hydroxyicosan-3-one (rxn50224)
- L-Serine + H+ + 13-methylmyristoyl-CoA <=> CoA + CO2 + 3-dehydro-15-methylhexadecasphinganine (rxn50286)
- L-Serine + H+ + Myristoyl-CoA <=> CoA + CO2 + 3-oxohexadecasphinganine (rxn50417)
- L-Serine + H+ + Lauroyl-CoA <=> CoA + CO2 + 3-oxotetradecasphinganine (rxn50418)
- L-Serine + 1-hexadecanoyl-2-(4Z,7Z,10Z,13Z,16Z,19Z-docosahexaenoyl)-sn-glycero-3-phosphoethanolamine <=> Aminoethanol + 1-hexadecanoyl-2-(4Z,7Z,10Z,13Z,16Z,19Z-docosahexaenoyl)-sn-glycero-3-phosphoserine (rxn51398)
- L-Serine + 1-octadecanoyl-2-(4Z,7Z,10Z,13Z,16Z,19Z-docosahexaenoyl)-sn-glycero-3-phosphoethanolamine <=> Aminoethanol + 1-octadecanoyl-2-(4Z,7Z,10Z,13Z,16Z,19Z-docosahexaenoyl)-sn-glycero-3-phosphoserine (rxn51399)
- L-Serine + 1-(1Z-octadecenyl)-2-(4Z,7Z,10Z,13Z,16Z,19Z-docosahexaenoyl)-sn-glycero-3-phosphoethanolamine <=> Aminoethanol + 1-(1Z-octadecenyl)-2-(4Z,7Z,10Z,13Z,16Z,19Z-docosahexaenoyl)-sn-glycero-3-phospho-L-serine (rxn51400)
- L-Serine + 1-octadecanoyl-2-(5Z,8Z,11Z,14Z)-eicosatetraenoyl-sn-glycero-3-phosphoethanolamine <=> Aminoethanol + 1-octadecanoyl-2-(5Z,8Z,11Z,14Z)-eicosatetraenoyl-sn-glycero-3-phosphoserine (rxn51401)
- L-Serine + 1-(1Z-octadecenyl)-2-(9Z-octadecenoyl)-sn-glycero-3-phosphoethanolamine <=> Aminoethanol + 1-(1Z-octadecenyl)-2-(9Z-octadecenoyl)-sn-glycero-3-phospho-L-serine (rxn51411)
- L-Serine + 1-(1Z-octadecenyl)-2-(5Z,8Z,11Z,14Z- eicosatetraenoyl)-sn-glycero-3-phosphoethanolamine <=> Aminoethanol + 1-(1Z-octadecenyl)-2-(5Z,8Z,11Z,14Z-eicosatetraenoyl)-sn-glycero-3-phospho-L-serine (rxn51412)
- L-Serine + 1-O-(1Z-alkenyl)-2-acyl-sn-glycero-3-phosphoethanolamine <=> Aminoethanol + 1-O-(1Z-alkenyl)-2-acyl-sn-glycero-3-phospho-L-serine (rxn51414)
- L-Serine + a 1,2-diacyl-sn-glycero-3-phosphocholine <=> Choline + L-1-PHOSPHATIDYL-SERINE (rxn52020)
- L-Serine + Succinyl-CoA <=> CoA + O-succinyl-L-serine (rxn53365)
- H2O + O2 + L-Serine => NH3 + H2O2 + Hydroxypyruvate (rxn55033)
- ATP + L-Serine + holo-[peptidyl-carrier protein] <=> PPi + AMP + L-seryl-[peptidyl-carrier protein] (rxn55110)
- ATP + 8 NADPH + 2 S-Adenosyl-L-methionine + Acetyl-CoA + L-Serine + 12 H+ + 7 Malonyl-CoA => 6 H2O + 8 NADP + 8 CoA + 7 CO2 + PPi + AMP + 2 S-Adenosyl-homocysteine + (5S)-3-[(2E,6R,8E,10E,12E)-2,6-dimethyltetradeca-2,8,10,12-tetraenoyl]-5-(hydroxymethyl)pyrrolidine-2,4-dione (rxn56289)
- L-Serine + PigH-3-oxo-3-1H-pyrrol-2-yl-propanoate <=> H2O + CO2 + 4-hydroxy-2,2'-bipyrrole-5-methanol + a holo-[RedN acyl-carrier protein/polyketide synthase] (rxn57717)
- ATP + 8 NADPH + 2 S-Adenosyl-L-methionine + L-Serine + 12 H+ + 8 Malonyl-CoA => 6 H2O + 8 NADP + 8 CoA + 8 CO2 + PPi + AMP + 2 S-Adenosyl-homocysteine + Dieckmann product (rxn58228)
- 11 ATP + L-Glutamate + L-Lysine + L-Arginine + 2 L-Serine + L-Tyrosine + 2 L-Threonine + Myristoyl-CoA + L-2,4-Diaminobutyrate + 2 N5-formyl-N5-hydroxy-L-ornithine => H2O + CoA + 11 PPi + 11 AMP + 12 H+ + myristoylated pyoverdine intermediate (rxn58261)
- ATP + L-Serine + a holo-[L-seryl-carrier protein ClbE] <=> PPi + AMP (rxn58331)
- L-Serine + CDP-2,3-bis-O-sesterterpanyl-sn-glycerol <=> CMP + H+ + 2,3-bis-O-sesterterpanyl-sn-glycero-1-phosphoserine (rxn60034)
- L-Serine + UDP-3-acetamido-2-amino-2,3-dideoxy-alpha-D-glucuronate <=> H2O + UDP-3-acetamido-2-(seryl)amino-2,3-dideoxy-alpha-D-glucuronate (rxn60618)